RHEA:52044: mogroside IE synthase

Enzyme classification: EC 2.4.1.350, mogroside IE synthase
Equation: mogrol + UDP-alpha-D-glucose = mogroside IE + UDP + H(+)
Left side:
- mogrol: CHEBI:138974; formula C30H52O4, charge 0; SMILES C[C@H](CC[C@@H](O)C(C)(C)O)[C@H]1CC[C@@]2(C)[C@@H]3CC=C4[C@@H](CC[C@H](O)C4(C)C)[C@]3(C)[C@H](O)C[C@]12C
- UDP-alpha-D-glucose [UDP-α-D-glucose(2−)]: CHEBI:58885; formula C15H22N2O17P2, charge -2; SMILES O=c1ccn([C@@H]2O[C@H](COP(=O)([O-])OP(=O)([O-])O[C@H]3O[C@H](CO)[C@@H](O)[C@H](O)[C@H]3O)[C@@H](O)[C@H]2O)c(=O)[nH]1
Right side:
- mogroside IE: CHEBI:138975; formula C36H62O9, charge 0; SMILES C[C@H](CC[C@@H](O)C(C)(C)O)[C@H]1CC[C@@]2(C)[C@@H]3CC=C4[C@@H](CC[C@H](O[C@@H]5O[C@H](CO)[C@@H](O)[C@H](O)[C@H]5O)C4(C)C)[C@]3(C)[C@H](O)C[C@]12C
- UDP [UDP(3−)]: CHEBI:58223; formula C9H11N2O12P2, charge -3; SMILES O=c1ccn([C@@H]2O[C@H](COP(=O)([O-])OP(=O)([O-])[O-])[C@@H](O)[C@H]2O)c(=O)[nH]1
- H(+) [hydron]: CHEBI:15378; formula H, charge 1; SMILES [H+]
Reaction SMILES (left to right): [H][C@@]12C/C=C3/C(C)(C)[C@@H](O)CC[C@@]3([H])[C@]1(C)[C@H](O)C[C@@]1(C)[C@@]2(C)CC[C@]1([H])[C@H](C)CC[C@@H](O)C(C)(C)O.O=C1C=CN([C@@H]2O[C@H](COP(=O)([O-])OP(=O)([O-])O[C@H]3O[C@H](CO)[C@@H](O)[C@H](O)[C@H]3O)[C@@H](O)[C@H]2O)C(=O)N1>>[H][C@@]12C/C=C3/C(C)(C)[C@@H](O[C@@H]4O[C@H](CO)[C@@H](O)[C@H](O)[C@H]4O)CC[C@@]3([H])[C@]1(C)[C@H](O)C[C@@]1(C)[C@@]2(C)CC[C@]1([H])[C@H](C)CC[C@@H](O)C(C)(C)O.O=C1C=CN([C@@H]2O[C@H](COP(=O)([O-])OP(=O)([O-])[O-])[C@@H](O)[C@H]2O)C(=O)N1.[H+]
Status: approved, chemically balanced.
Cross-references: MetaCyc RXN-18997; KEGG R11939

Enzymes curated in Swiss-Prot (4 proteins, 1 organisms):
- Siraitia grosvenorii (Monk's fruit) (Momordica grosvenorii): UGT74AC1, Mogroside I-E synthase (K7NBW3; physiological direction left-to-right; experimental; PMID:25759326, PMID:36248741); UGT720-269-4, Mogroside I-E synthase (P0DO73; physiological direction left-to-right; experimental; PMID:27821754); UGT74-345-2, Mogroside I-E synthase (P0DO74; physiological direction left-to-right; experimental; PMID:27821754); UGT75-281-2, Mogroside I-E synthase (P0DO75; physiological direction left-to-right; experimental; PMID:27821754)

Literature: PMID:36248741, PMID:25759326, PMID:27821754
